Alternative signaling pathways of GFLs
The GDNF Family: A Role in Cancer?. Graeme C. Fielder, et al. Neoplasia. 2018 Jan;20(1):99-117. PMC5730419, F2

Alternative signaling pathways of GFLs. In addition to the traditional GFL:GFRα:RET51 pathway, several other novel pathways have been discovered to modulate GFL signaling [from left to right]. (a) Alternative RET isoforms, e.g., RET9 (ret proto-oncogene isoforms c); (b) activated Src (v-src sarcoma viral oncogene homolog) signaling associated with lipid rafts (LR) by means of yet an unknown transmembrane protein; (c) soluble GFRα responsible for RET activation outside lipid rafts; (d) GAS1 (growth arrest-specific 1), a recent GFRα alternative receptor; (e) MET (met proto-oncogene); (f) NCAM (neural cell adhesion molecule); (g) integrins; and (h) HSPGs (heparan sulfate proteoglycans) are essential for RET activity.TM, transmembrane domain; TK, tyrosine kinase domain; Fyn, p59fyn kinase; FAK, focal adhesion kinase; GAB1, GRB2 associated binding protein 1;GRB2, growth receptor binding protein 2; PI3K, phosphatidylinositol 3 kinase; AKT, protein kinase B; JAK, Janus kinase; STAT, signal transducer and activator of transcription; SHC, Src homology 2 domain containing.

Possible Homo sapiens genes, matched automatically to the figure's text: SRC, SHE, GAB1, GRB2, RET, GAS1
